Regulatory insights into the production of UDP-N-acetylglucosamine by Lactobacillus casei
Regulatory insights into the production of UDP-N-acetylglucosamine by Lactobacillus casei. Jesús Rodríguez-Díaz, et al. Bioengineered. 2012 Nov 1;3(6):339-342. PMC3489710

Figure 1. Schematic representation of proposed pathways and regulation mechanisms involved in UDP-N-acetylglucosamine synthesis by Lactobacillus casei. PTS, phosphoenol-pyruvate phosphotransferase system; GlcNAc, N-acetylglucosamine; Glk, glucokinase; Pgi, phosphoglucose isomerase; NagA, GlcNAc-6P deacetylase; NagB, glucosamine-6-phosphate deaminase; GlmS, glucosamine-6-phosphate synthase; GlmM, phosphoglucosamine mutase; GlmU, glucosamine-1-phosphate acetyltransferase/N-acetylglucosamine-1-phosphate uridyltransferase. Bold lines represent the regulatory features of the UDP-GlcNAc pathway.

Possible Homo sapiens genes, matched automatically to the figure's text: MAP4K3, PTS, NAGA
